Organism: Homo sapiens
Category: Metabolite Pathway / Disease

Reactions and transport:
1. D-Fructose + Adenosine triphosphate => Fructose 6-phosphate + Adenosine diphosphate; catalyst: Hexokinase-1 (HK1); EC 2.7.1.1; in Mitochondrial Outer Membrane
2. L-Glutamine + Fructose 6-phosphate => Glucosamine 6-phosphate + L-Glutamic acid; catalyst: Glutamine--fructose-6-phosphate aminotransferase (GFPT1); EC 2.6.1.16; in Cytoplasm
3. Glucosamine 6-phosphate + Water => Ammonia + Fructose 6-phosphate; catalyst: Glucosamine-6-phosphate isomerase 1 (GNPDA1); EC 3.5.99.6; in Cytoplasm
4. Glucosamine 6-phosphate + Acetyl-CoA => N-Acetyl-D-Glucosamine 6-Phosphate + Coenzyme A; catalyst: Glucosamine 6-phosphate N-acetyltransferase (GNPNAT1); EC 2.3.1.4; in Cytoplasm
5. N-Acetyl-D-Glucosamine 6-Phosphate <=> N-Acetyl-glucosamine 1-phosphate; catalyst: Phosphoacetylglucosamine mutase (PGM3); EC 5.4.2.3; in Cytoplasm
6. Uridine triphosphate + N-Acetyl-glucosamine 1-phosphate => Uridine diphosphate-N-acetylglucosamine + Pyrophosphate; catalyst: UDP-N-acetylhexosamine pyrophosphorylase (UAP1); in Cytoplasm
7. Uridine diphosphate-N-acetylglucosamine + Water => N-Acetylmannosamine + Uridine 5'-diphosphate; catalyst: Bifunctional UDP-N-acetyl glucosamine 2-epimerase / N-acetylmannosamine kinase (GNE); in Cytoplasm
8. N-Acetylmannosamine + Adenosine triphosphate => N-Acetyl-D-mannosamine 6-phosphate + Adenosine diphosphate; catalyst: Bifunctional UDP-N-acetyl glucosamine 2-epimerase / N-acetylmannosamine kinase (GNE); in Cytoplasm
9. N-Acetyl-D-mannosamine 6-phosphate + Water + Phosphoenolpyruvic acid <=> N-Acetylneuraminate 9-phosphate + Phosphate; catalyst: Sialic acid synthase (NANS); in Cytoplasm
10. N-Acetylneuraminate 9-phosphate + Water => N-Acetylneuraminic acid + Phosphate; catalyst: N-acylneuraminate-9-phosphatase (NANP); EC 3.1.3.29; in Cytoplasm
11. Transport: N-Acetylneuraminic acid [Cytosol] => N-Acetylneuraminic acid [Lysosome]; transporter: Sialin (SLC17A5)
12. N-Acetylneuraminic acid + Cytidine triphosphate <=> Pyrophosphate + Cytidine monophosphate N-acetylneuraminic acid; catalyst: N-acylneuraminate cytidylyltransferase (CMAS); EC 2.7.7.43; in Nucleus
13. N-Acetylneuraminic acid => Pyruvic acid + N-Acetylmannosamine; catalyst: N-acetylneuraminate lyase (NPL); EC 4.1.3.3; in Cytoplasm
14. N-Acetylmannosamine + Water + Phosphoenolpyruvic acid => N-Acetylneuraminic acid + Phosphate; catalyst: Sialic acid synthase (NANS); in Cytoplasm
15. N-Acetyl-D-Glucosamine 6-Phosphate + Water => Glucosamine 6-phosphate + Acetic acid; catalyst: Putative N-acetylglucosamine-6-phosphate deacetylase (AMDHD2); EC 3.5.1.25; in Cytoplasm
16. Glucosamine + Adenosine triphosphate => Glucosamine 6-phosphate + Adenosine diphosphate; catalyst: Hexokinase-1 (HK1); EC 2.7.1.1; in Mitochondrial Outer Membrane
17. Chitin => N-Acetyl-D-glucosamine; catalyst: Chitotriosidase-1 (CHIT1); EC 3.2.1.14; in Lysosome
18. Transport: N-Acetyl-D-glucosamine [Cytoplasm] => N-Acetyl-D-glucosamine [Lysosome]
19. N-Acetyl-D-glucosamine <=> N-Acetylmannosamine; catalyst: N-acylglucosamine 2-epimerase (RENBP); EC 5.1.3.8; in Cytoplasm
20. N-Acetyl-D-glucosamine + Adenosine triphosphate <=> N-Acetyl-D-Glucosamine 6-Phosphate + Adenosine diphosphate; catalyst: N-acetyl-D-glucosamine kinase (NAGK); EC 2.7.1.59; in Cytoplasm
21. Chitin => Chitobiose; catalyst: Chitotriosidase-1 (CHIT1); EC 3.2.1.14; in Lysosome
22. Water + Chitobiose => 2 N-Acetyl-D-glucosamine; catalyst: Beta-hexosaminidase subunit alpha (HEXA); EC 3.2.1.52; in Lysosome

Proteins:
N-acylneuraminate cytidylyltransferase (CMAS, Q8NFW8); N-acylglucosamine 2-epimerase (RENBP, P51606); Hexokinase-1 (HK1, P19367); Sialic acid synthase (NANS, Q9NR45); Glucosamine-6-phosphate isomerase 1 (GNPDA1, P46926); Bifunctional UDP-N-acetylglucosamine 2-epimerase/N-acetylmannosamine kinase (GNE, Q9Y223); Glutamine--fructose-6-phosphate aminotransferase [isomerizing] 1 (GFPT1, Q06210); Chitotriosidase-1 (CHIT1, Q13231); N-acetyl-D-glucosamine kinase (NAGK, Q9UJ70); Phosphoacetylglucosamine mutase (PGM3, O95394); UDP-N-acetylhexosamine pyrophosphorylase (UAP1, Q16222); Sialin (SLC17A5, Q9NRA2); Beta-hexosaminidase subunit alpha (HEXA, P06865); N-acetylneuraminate lyase (NPL, Q9BXD5); N-acylneuraminate-9-phosphatase (NANP, Q8TBE9); Putative N-acetylglucosamine-6-phosphate deacetylase (AMDHD2, Q9Y303); Glucosamine 6-phosphate N-acetyltransferase (GNPNAT1, Q96EK6)

Metabolites:
Acetic acid; Acetyl-CoA; Adenosine diphosphate; Adenosine triphosphate; Ammonia; Chitin; Chitobiose; Coenzyme A; Cytidine monophosphate N-acetylneuraminic acid; Cytidine triphosphate; D-Fructose; Fructose 6-phosphate; Glucosamine; Glucosamine 6-phosphate; L-Glutamic acid; L-Glutamine; N-Acetyl-D-Glucosamine 6-Phosphate; N-Acetyl-D-glucosamine; N-Acetyl-D-mannosamine 6-phosphate; N-Acetyl-glucosamine 1-phosphate; N-Acetylmannosamine; N-Acetylneuraminate 9-phosphate; N-Acetylneuraminic acid; Phosphate; Phosphoenolpyruvic acid; Pyrophosphate; Pyruvic acid; Uridine 5'-diphosphate; Uridine diphosphate-N-acetylglucosamine; Uridine triphosphate; Water

Description:
GM2 gangliosidosis varient B or Tay-Sachs disease(TSD) is a neurodegenerative disorder which causes death in infantiles by age 5. Symptoms of TSD are present within 6 months of birth and include lack of motor development, mental retardation, seizures, and ultimately death. TSD is caused by the accumulation of GM2 gangliosides. Hexosaminadase A is the enzyme responsible for the degradation of GM2 gangliosides. It is a heterodimer made an alpha and beta subunit. The deficiency of this enzyme leads to the accumulation of GM2 gangliosides in neuronal lysosomes, eventually leading to cell death

References:
PMID 1834320, PMID 27499644, PMID 12662933, PMID 24165035, PMID 28295942, PMID 1601877, PMID 8120069, PMID 14702039, PMID 10663566, PMID 9582303

Pathway: G(M2)-Gangliosidosis: Variant B, Tay-Sachs Disease (SMP0000534, PW000510)